Biosynthesis of flexirubin in Chitinophaga pinensis DSM 2588

Organism: Chitinophaga pinensis DSM 2588 (NCBI taxon 485918)
Biosynthetic class: other
Locus: CP001699.1, positions 2259497-2285133. Evidence linking the locus to the compound: Heterologous expression; Gene expression correlated with compound production
Annotation: completeness complete, quality questionable.

Compounds
- flexirubin: C43H54O4, 634.4022 Da; SMILES CCCCCCCCCCCCC1=C(C=C(C=C1OC(=O)/C=C/C=C/C=C/C=C/C=C/C=C/C=C/C=C/C2=CC(=C(C=C2)O)C)C)O; database ids pubchem:6450309

Genes, in cluster order
- flxA (Cpin_1853, ACU59349.1; 512 aa, + strand): Histidine ammonia-lyase. EC 4.3.1.3
- Cpin_1854 (ACU59350.1; 242 aa, + strand): short-chain dehydrogenase/reductase SDR. predicted role: biosynthetic, additional; domain order PKS_KR
- Cpin_1855 (ACU59351.1; 407 aa, + strand): Beta-ketoacyl synthase. predicted role: biosynthetic; domain order PKS_KS(Iterative-KS)
- Cpin_1856 (ACU59352.1; 85 aa, + strand): phosphopantetheine-binding protein. predicted role: biosynthetic, additional; domain order PP-binding
- Cpin_1857 (ACU59353.1; 296 aa, + strand): lipid A biosynthesis acyltransferase
- Cpin_1858 (ACU59354.1; 139 aa, + strand): hypothetical protein
- Cpin_1859 (ACU59355.1; 234 aa, + strand): hypothetical protein
- Cpin_1860 (ACU59356.1; 149 aa, + strand): thioesterase superfamily protein
- Cpin_1861 (ACU59357.1; 382 aa, + strand): Beta-ketoacyl synthase. predicted role: biosynthetic; domain order PKS_KS(Iterative-KS)
- Cpin_1862 (ACU59358.1; 355 aa, + strand): Methyltransferase type 12. predicted role: biosynthetic, additional
- Cpin_1863 (ACU59359.1; 415 aa, + strand): tryptophan halogenase. predicted role: biosynthetic, additional; domains Trp_halogenase
- Cpin_1864 (ACU59360.1; 203 aa, + strand): hypothetical protein
- Cpin_1865 (ACU59361.1; 86 aa, + strand): phosphopantetheine-binding. predicted role: biosynthetic, additional; domain order PP-binding
- Cpin_1866 (ACU59362.1; 404 aa, + strand): Beta-ketoacyl synthase. predicted role: biosynthetic; domain order PKS_KS(Iterative-KS)
- Cpin_1867 (ACU59363.1; 354 aa, + strand): Beta-ketoacyl synthase
- Cpin_1868 (ACU59364.1; 258 aa, + strand): polysaccharide deacetylase. predicted role: biosynthetic, additional
- Cpin_1869 (ACU59365.1; 210 aa, + strand): outer membrane lipoprotein carrier protein LolA
- Cpin_1870 (ACU59366.1; 206 aa, + strand): hypothetical protein
- Cpin_1871 (ACU59367.1; 123 aa, + strand): hypothetical protein
- Cpin_1872 (ACU59368.1; 401 aa, + strand): glycosyl transferase family 2. predicted role: biosynthetic, additional; domains Glycos_transf_2
- Cpin_1873 (ACU59369.1; 1291 aa, + strand): phospholipid/glycerol acyltransferase. predicted role: biosynthetic, additional
- Cpin_1874 (ACU59370.1; 501 aa, + strand): All-trans-retinol 13,14-reductase. predicted role: biosynthetic, additional; EC 1.3.99.23
- Cpin_1875 (ACU59371.1; 562 aa, + strand): peptidase C45 acyl-coenzyme A:6- aminopenicillanic acid acyl-transferase
- Cpin_1876 (ACU59372.1; 125 aa, + strand): holo-acyl-carrier-protein synthase. domain order ACPS
- flxY (Cpin_1877, ACU59373.1; 429 aa, + strand): coenzyme F390 synthetase-like protein. predicted role: biosynthetic, additional; domain order AMP-binding

References: PMID 24467333, PMID 16957125, PMID 4217145